# TRPM2
Organism: Homo sapiens
Protein name: Transient receptor potential cation channel subfamily M member 2

Ligands in cell-cell communication lists:
1. Arachidonic acid: listed by MEBOCOST, MetaLinksDB; metabolite receptor; metabolite activation
2. NAD: listed by MEBOCOST, MetaLinksDB; metabolite receptor; metabolite activation
3. TNF (Tumor necrosis factor): listed by CellTalkDB, LIANA consensus; PMID 16306129
4. 7-a,25-Dihydroxycholesterol: listed by MEBOCOST; metabolite receptor
5. Adenosine diphosphate ribose: listed by MEBOCOST; metabolite receptor; PMID 22493272
6. Calcium: listed by MEBOCOST; metabolite receptor
7. Hydrogen peroxide: listed by MEBOCOST; metabolite receptor; PMID 22493272
8. Zinc: listed by MEBOCOST; metabolite receptor